Data on one enzyme class from the literature (BRENDA)
Reaction: (2E,6E)-farnesyl diphosphate = (E)-gamma-bisabolene + diphosphate

Huber, D.P.; Philippe, R.N.; Godard, K.A.; Sturrock, R.N.; Bohlmann, J. Characterization of four terpene synthase cDNAs from methyl jasmonate-induced Douglas-fir, Pseudotsuga menziesii (2005), Phytochemistry, 66, 1427-1439.
Organisms: Pseudotsuga menziesii
Substrates and products: (2E,6E)-farnesyl diphosphate -> (E)-gamma-bisabolene + diphosphate
Cloning: expression in Escherichia coli

Enzyme: EC 4.2.3.59: (E)-gamma-bisabolene synthase.
Class: Lyases > Carbon-oxygen lyases > Acting on phosphates
Synonyms: PmeTPS3
MetaCyc pathways: bisabolene biosynthesis (engineered)
Huber 2005, Protein: TPS3 (Q4QSN4)
Huber 2005, Names used: PmeTPS3